Text mining of the figure suggests these Homo sapiens genes: CD40, TRAF1, TRAF3, BAX

Caption: CD40-mediated apoptosis in carcinoma cells. Schematic diagram of the signalling pathway that underpins mCD40L-mediated, tumour cell-specific apoptosis. Unlike CD40 engagement by soluble agonist that does not adequately activate the receptor to stabilise TRAF3 and initiate signalling, ligation of CD40 by mCD40L recruits and upregulates TRAF3 and activates p40phox to induce rapid ROS elevation – which appears to be essential for TRAF3 stabilisation. The generated ROS mediates the oxidation and inactivation of Trx (Trx-1), permitting activation of ASK-1 and subsequent phosphorylation of MKK4 and JNK to activate the JNK/AP-1 cascade which is responsible for the induction of Bax and Bak expression. This triggers the intrinsic, cytochrome c-driven, caspase-9 dependent mitochondrial pathway that drives apoptosis.
Paper: A redox state-dictated signalling pathway deciphers the malignant cell specificity of CD40-mediated apoptosis. C J Dunnill, et al. Oncogene. 2017 May 4;36(18):2515-2528. PMC5422712, Figure 8
Pathway figure: CD40-mediated apoptosis in carcinoma cells
